Reaction: a 5'-end 5'-phospho-2'-deoxyribonucleoside-DNA + a 3'-end 2'-deoxyribonucleotide-(2,3-dehydro-2,3-deoxyribose 5'-phosphate)-DNA = 2'-deoxyribonucleotide-(2'-deoxyribose 5'-phosphate)-2'-deoxyribonucleotide-DNA
Not balanced or not checked.
Compounds:
- a 5'-end 5'-phospho-2'-deoxyribonucleoside-DNA (MNXM1090612; rheaG:13180)
- a 3'-end 2'-deoxyribonucleotide-(2,3-dehydro-2,3-deoxyribose 5'-phosphate)-DNA (MNXM1135035; rheaG:16897)
- 2'-deoxyribonucleotide-(2'-deoxyribose 5'-phosphate)-2'-deoxyribonucleotide-DNA (MNXM1135051; rheaG:17067)

The same reaction in each source database:
- Rhea: 2'-deoxyribonucleotide-(2'-deoxyribose 5'-phosphate)-2'-deoxyribonucleotide-DNA = a 3'-end 2'-deoxyribonucleotide-(2,3-dehydro-2,3-deoxyribose 5'-phosphate)-DNA + a 5'-end 5'-phospho-2'-deoxyribonucleoside-DNA + H(+)

Names: DNA-(apurinic or apyrimidinic site) lyase
EC numbers: 4.2.99.18 (DNA-(apurinic or apyrimidinic site) lyase)
Source identifiers: Rhea 66592
MetaNetX MNXR194631
